Bacterial cellulose biosynthesis in Escherichia coli (strain UTI89 / UPEC)

Class: Glycan metabolism

Member: Probable diguanylate cyclase DgcQ, gene dgcQ (UTI89_C2157), UniProt Q1RAI4, EC 2.7.7.65
  2 GTP = 3',3'-c-di-GMP + 2 diphosphate [RHEA:24898]
  Cofactors: Mg(2+)
  Location: Cell inner membrane; Multi-pass membrane protein
  Function: Catalyzes the synthesis of cyclic-di-GMP (c-di-GMP) via the condensation of 2 GTP molecules (By similarity). Cyclic-di-GMP is a second messenger which controls cell surface-associated traits in bacteria. Involved in the regulation of cellulose production (By similarity).
  Evidence for the pathway: by similarity
